Plakinamine B
KEGG compound C16895

## Properties
- Formula: C31H50N2
- Exact mass: 450.3974
- Mol weight: 450.7421

## Cross-references
- CAS: 93474-14-7
- PubChem: 96023397
- ChEBI: 80785
- NIKKAJI: J1.946.926C
